Caption: The stem cell secretome. After the interaction between host angiotensin-converting enzyme 2 (ACE2) receptor and the spike S protein of severe acute respiratory syndrome coronavirus 2, the membrane is fused, and the viral genome is released into the cell or the virus enters the cell by clathrin-dependent/independent endocytosis. Most of the cells in human organs including the intestine, heart, kidney, and alveolar type II (AT2) cells of the lungs express ACE2 receptors. Extracellular matrix metalloproteinase inhibitor (EMMPRIN or CD147) and two proteases transmembrane serine protease 2 (TMPRSS2) are required for virus entry into the host cell. The lungs are damaged after direct destruction of capillary endothelial cells and AT2, the renin-angiotensin system is disrupted or the immune response is diminished indirectly. Following virus-induced infection, pathogen-associated molecular patterns lead to recognition of the virus by the innate immune system, activation of nuclear factor-κappa B and IRF3 pathways, type I interferon (IFN) expression and consequently activation of the JAK/STAT pathway and finally the expression of IFN-stimulated genes (ISG) which have anti-viral activity. The abovementioned effective immune response is required for successful virus clearance and clinical disappearance of the disease. Nonetheless, the IFN response may be delayed due to evasion of IFN and ISG mediated killing by the virus which in turns leads to hyper-inflammatory neutrophils and macrophage infiltration at the pulmonary site accompanied by pro-inflammatory cytokines including granulocyte-colony stimulating factor, tumor necrosis factor, MCP1, and interleukin-1b/2/6/7/8/17[]. This hyper-activation of T lymphocytes and the innate response is called the ‘cytokine storm’ and is responsible for lung disorders including acute respiratory distress syndrome, pneumonitis, viral sepsis, respiratory and organ failure. A high number of pro-inflammatory cytokines leads to hyaluronan synthase 2 induction which elevates hyaluronan production and fluid accumulation in the lungs[]. In critical cases of coronavirus disease 2019, the virus enters the peripheral blood and translocates to various target organs including kidney, heart, and intestine and can cause multiple organ failure. ACE2: Angiotensin-converting enzyme 2; SARS-CoV-2: Severe acute respiratory syndrome coronavirus 2; TNF: Tumor necrosis factor; IL: Interleukin; DC: Dendritic cell.
Paper: Stem cell-derived biofactors fight against coronavirus infection. Mohammadreza Ardalan, et al. World J Stem Cells. 2021 Dec 26;13(12):1813-1825. PMC8727231, F1
Pathway figure: Stem cell-derived biofactors fight against coronavirus infection
